Pathway figure: Myopathy associated LDB3 mutation causes Z-disc disassembly and protein aggregation through PKCA and TSC2-mTOR downregulation
Paper: Myopathy associated LDB3 mutation causes Z-disc disassembly and protein aggregation through PKCα and TSC2-mTOR downregulation. Pankaj Pathak, et al. Commun Biol. 2021;4:355. PMC7979776, F7
Text mining of the figure suggests these Homo sapiens genes: PC, HSPB8, BAG3, LDB3, STUB1, HSPA8, TSC2

Caption: a, b Diagrams show LDB3 – filamin C – CASA complex interactions at skeletal muscle Z-disc relevant to MFM pathogenesis. LDB3 binds to the mechanosensor Ig 17–21 repeats (orange) in filamin C where the binding sites for the MFM-associated proteins BAG3 and myotilin, as well as a myopathy-associated integrin complex have been identified,,. LDB3 binds to myotilin and PKCα, which regulates filamin C stability through phosphorylation (P)–,. LDB3 interacts with HSPA8, a BAG3 partner that together with the MFM-associated HSPB8 chaperone degrades damaged filamin C through CASA pathway (adapted from). BAG3 cooperates with the HSPA8-associated ubiquitin ligase STUB1 and its partner UBE2D in the ubiquitination of chaperone-bound filamin C, which is recognized by sequestosome-1 leading to lysosomal disposal. These interactions are unaffected by the MFM-associated LDB3 p.Ala165Val mutation. c Model of LDB3 p.Ala165Val mutation effects on the integrity of LDB3 – filamin C – CASA complex interactome under mechanical strain. The activity of each protein and interaction is presented with color, blue for decrease and red for increase. An arrow indicates an activation, a bar at the end of an edge indicates an inhibitory interaction. A downward arrow within a box indicates decrease in the protein levels. Under normal conditions, LDB3 enables PKCα-mediated phosphorylation of filamin C and other interacting proteins at the Z-disc and protects these proteins from proteolysis by calpains. The CASA pathway constantly operates at the Z-disc mediating degradation of large cytoskeleton components including filamin C damaged during mechanical strain. The CASA activity depends on local mTORC1 inhibition through BAG3-recruited TSC2:TSC1 signaling. PKCα is modulated by TSC2-mTORC2 signaling and the kinase may regulate mTOR assemblies including spatial localization (dashed lines)–. The LDB3 p.Ala165Val downregulates PKCα and TSC2-mTOR, two signaling proteins monitoring the integrity of the Z-disc assembly. Decreased PKCα promotes proteolysis by calpains leading to aggregation of damaged proteins. Reduced TSC2-mTOR together with increased strain on capacity of degradation pathway leads to impaired CASA function aggravating damaged protein aggregation, eventually leading to the Z-disc disassembly and myofibrillar disruption.
